Pathway figure: Blood-based kinase activity profiling: a potential predictor of response to immune checkpoint inhibition in metastatic cancer.
Paper: Blood-based kinase activity profiling: a potential predictor of response to immune checkpoint inhibition in metastatic cancer. Daan P Hurkmans, et al. J Immunother Cancer. 2020;8(2):e001607. PMC7757459, F1
Candidate Homo sapiens genes, from OCR of the figure and alias matching: PDCD1, CTLA4, NR4A1

Caption: Schematic overview of the study. (A) Work flow showing that kinase activity was measured in baseline PBMC samples using a peptide microarray system consisting of identical arrays, each containing 144 unique protein tyrosine kinase phosphorylation sites. PBMC samples were isolated from blood collected before onset of ICI therapy. The kinase activity profile was analyzed using BioNavigator (PamGene), Coral tool (courtesy Cell Signaling Technologies) to annotate kinases onto a phylogenetic tree and ingenuity pathway analysis software (Qiagen) to perform gene set enrichment analysis. (B) Flow chart of the patient selection process. ICI, immune checkpoint inhibitor; NSCLC, non-small cell lung cancer; PBMC, peripheral blood mononuclear cells; PD-1, programmed cell death 1
